Reaction: phenylacetyl-CoA:oxygen oxidoreductase (1,2-epoxidizing)
KEGG reaction R09838

Equation:
Phenylacetyl-CoA + Oxygen + NADPH + H+ <=> 2-(1,2-Epoxy-1,2-dihydrophenyl)acetyl-CoA + H2O + NADP+

Compounds:
- H2O (C00001, H2O)
- NADPH (C00005, C21H30N7O17P3)
- NADP+ (C00006, C21H29N7O17P3)
- Oxygen (C00007, O2)
- H+ (C00080, H)
- Phenylacetyl-CoA (C00582, C29H42N7O17P3S)
- 2-(1,2-Epoxy-1,2-dihydrophenyl)acetyl-CoA (C20062, C29H42N7O18P3S)

Substrate-product pairs:
- NADPH / NADP+ (RC00001)
- Phenylacetyl-CoA / 2-(1,2-Epoxy-1,2-dihydrophenyl)acetyl-CoA (RC02690)

Pathways:
- Phenylalanine metabolism (map00360)
- Metabolic pathways (map01100)
- Microbial metabolism in diverse environments (map01120)

Modules:
- Phenylacetate degradation, phenylaxetate => acetyl-CoA/succinyl-CoA (M00878)

Enzymes:
- phenylacetyl-CoA 1,2-epoxidase (EC 1.14.13.149)

Orthologs:
- ring-1,2-phenylacetyl-CoA epoxidase subunit PaaA (paaA, K02609): E. coli paaA
- ring-1,2-phenylacetyl-CoA epoxidase subunit PaaB (paaB, K02610): E. coli paaB
- ring-1,2-phenylacetyl-CoA epoxidase subunit PaaC (paaC, K02611): E. coli paaC
- ring-1,2-phenylacetyl-CoA epoxidase subunit PaaD (paaD, K02612): E. coli paaD
- ring-1,2-phenylacetyl-CoA epoxidase subunit PaaE (paaE, K02613): E. coli paaE
